Glycerophospholipid metabolism in Shewanella baltica (strain OS155 / ATCC BAA-1091)

Class: Membrane lipid metabolism

Member: Glycerol-3-phosphate dehydrogenase [NAD(P)+], gene gpsA (Sbal_4329), UniProt A3DAM7, EC 1.1.1.94
  dihydroxyacetone phosphate + NADH + H(+) => sn-glycerol 3-phosphate + NAD(+) [RHEA:11092]
  dihydroxyacetone phosphate + NADPH + H(+) => sn-glycerol 3-phosphate + NADP(+) [RHEA:11096]
  Location: Cytoplasm
  Function: Catalyzes the reduction of the glycolytic intermediate dihydroxyacetone phosphate (DHAP) to sn-glycerol 3-phosphate (G3P), the key precursor for phospholipid synthesis.
  Evidence for the pathway: by sequence model
